L-arginine biosynthesis in Akkermansia muciniphila (strain ATCC BAA-835 / DSM 22959 / JCM 33894 / BCRC 81048 / CCUG 64013 / CIP 107961 / Muc)

Class: Amino-acid biosynthesis

Sub-pathway: N(2)-acetyl-L-ornithine from L-glutamate
Step 2 of 4: Acetylglutamate kinase, gene argB (Amuc_1203), UniProt B2URE3, EC 2.7.2.8
  N-acetyl-L-glutamate + ATP = N-acetyl-L-glutamyl 5-phosphate + ADP [RHEA:14629]
  Location: Cytoplasm
  Function: Catalyzes the ATP-dependent phosphorylation of N-acetyl-L-glutamate.
  Evidence for the pathway: by sequence model
Step 3 of 4: N-acetyl-gamma-glutamyl-phosphate reductase, gene argC (Amuc_1447), UniProt B2UKZ6, EC 1.2.1.38
  N-acetyl-L-glutamate 5-semialdehyde + phosphate + NADP(+) = N-acetyl-L-glutamyl 5-phosphate + NADPH + H(+) [RHEA:21588]
  Location: Cytoplasm
  Evidence for the pathway: by sequence model

Sub-pathway: carbamoyl phosphate from bicarbonate
Step 1 of 1: Carbamoyl phosphate synthase small chain, gene carA (Amuc_1250), UniProt B2URJ0, EC 6.3.5.5
  hydrogencarbonate + L-glutamine + 2 ATP + H2O = carbamoyl phosphate + L-glutamate + 2 ADP + phosphate + 2 H(+) [RHEA:18633]
  L-glutamine + H2O = L-glutamate + NH4(+) [RHEA:15889]
  Evidence for the pathway: by sequence model
